Limonene and pinene degradation

ModelSEED model template for microbial. Each reaction is followed by the functional roles that bring it into a model.

NAD + Perillyl alcohol <=> NADH + H+ + Perillaldehyde (rxn02772; conditional)
  requires: perillyl-alcohol dehydrogenase (EC 1.1.1.144)
H2O + NAD + Perillaldehyde <=> NADH + 2 H+ + Perillic acid (rxn04234; conditional)
ATP + CoA + Perillic acid <=> ADP + Phosphate + Perillyl-CoA (rxn04235; gapfilling)
ATP + CoA + Perillic acid <=> PPi + AMP + Perillyl-CoA (rxn04236; gapfilling)
alpha-Pinene-oxide <=> cis-2-Methyl-5-isopropylhexa-2,5-dienal (rxn02837; conditional)
H2O + Perillyl-CoA <=> 2-Hydroxy-4-isopropenylcyclohexane-1-carboxyl-CoA (rxn04237; conditional)
H2O + 4-Isopropenyl-2-oxy-cyclohexanecarboxyl-CoA <=> H+ + 3-Isopropenylpimelyl-CoA (rxn04238; conditional)
(1R,4R)-Dihydrocarvone <=> (1S,4R)-Iso-dihydrocarvone (rxn04246; gapfilling)
(1R,4S)-Iso-dihydrocarvone <=> (1S,4S)-Dihydrocarvone (rxn04247; gapfilling)
NADH + O2 + H+ + (+)-Limonene <=> H2O + NAD + Limonene oxide (rxn04264; conditional)
H2O + Limonene oxide <=> Limonene-1,2-diol (rxn04034; conditional)
  requires: limonene-1,2-epoxide hydrolase (EC 3.3.2.8)
NADPH + O2 + (1S,4R)-1-Hydroxy-2-oxolimonene <=> H2O + NADP + (3R)-3-Isopropenyl-6-oxoheptanoate (rxn04266; conditional)
NADH + O2 + H+ + alpha-Pinene <=> H2O + NAD + alpha-Pinene-oxide (rxn04269; conditional)
H2O + NAD + cis-2-Methyl-5-isopropylhexa-2,5-dienal <=> NADH + 2 H+ + cis-2-Methyl-5-isopropylhexa-2,5-dienoic acid (rxn04270; conditional)
ATP + CoA + cis-2-Methyl-5-isopropylhexa-2,5-dienoic acid <=> PPi + AMP + cis-2-Methyl-5-isopropylhexa-2,5-dienoyl-CoA (rxn11668; conditional)
H2O + cis-2-Methyl-5-isopropylhexa-2,5-dienoyl-CoA <=> 3-Hydroxy-2,6-dimethyl-5-methylene-heptanoyl-CoA (rxn04274; conditional)
NAD + 3-Hydroxy-2,6-dimethyl-5-methylene-heptanoyl-CoA <=> NADH + H+ + 2,6-Dimethyl-5-methylene-3-oxo-heptanoyl-CoA (rxn04276; gapfilling)
CoA + 2,6-Dimethyl-5-methylene-3-oxo-heptanoyl-CoA <=> Propionyl-CoA + 3-Isopropylbut-3-enoyl-CoA (rxn04277; conditional)
H2O + 3-Isopropylbut-3-enoyl-CoA <=> CoA + H+ + 3-Isopropylbut-3-enoic acid (rxn04278; conditional)
H2O + NAD + trans-2-Methyl-5-isopropylhexa-2,5-dienal <=> NADH + 2 H+ + trans-2-Methyl-5-isopropylhexa-2,5-dienoic acid (rxn04271; conditional)
ATP + CoA + trans-2-Methyl-5-isopropylhexa-2,5-dienoic acid <=> PPi + AMP + trans-2-Methyl-5-isopropylhexa-2,5-dienoyl-CoA (rxn11669; conditional)
H2O + trans-2-Methyl-5-isopropylhexa-2,5-dienoyl-CoA <=> 3-Hydroxy-2,6-dimethyl-5-methylene-heptanoyl-CoA (rxn04275; conditional)
(4S)-7-Hydroxy-4-isopropenyl-7-methyl-2-oxo-oxepanone => H+ + (3S)-3-Isopropenyl-6-oxoheptanoate (rxn16228; conditional)
(4R)-7-Hydroxy-4-isopropenyl-7-methyl-2-oxo-oxepanone => H+ + (3R)-3-Isopropenyl-6-oxoheptanoate (rxn16229; conditional)